Protein: CYCS
Species: horse
Database: PhosphoSitePlus regulatory sites
Protein type: Apoptosis; Mitochondrial; Oxidoreductase; PHOSPHATASE; Protein phosphatase, Ser/Thr (non-receptor)
UniProt: P00004

Modified sites with a known effect (5):
- K9 acetylation: GDVEKGKkIFVQKCA | domain Cytochrom_C | function: enzymatic activity, induced | PMID 19645667
- K28 acetylation: VEKGGKHkTGPNLHG | domain Cytochrom_C | function: enzymatic activity, induced | PMID 19645667
- K73 acetylation: MEYLENPkKYIPGTK | domain Cytochrom_C | function: enzymatic activity, induced | PMID 19645667
- K87 acetylation: KMIFAGIkKKTERED | domain Cytochrom_C | function: enzymatic activity, induced | PMID 19645667
- K88 acetylation: MIFAGIKkKTEREDL | domain Cytochrom_C | function: enzymatic activity, induced | PMID 19645667
